MNXR165201: reaction in the MetaNetX namespace

Reaction: a chalcone synthase (MNXM1089713) + 3 malonyl-CoA (MNXM1106093) + (E)-cinnamoyl-CoA (MNXM1372622) + 3 H(+) (MNXM1) = 3 CO2 (MNXM13) + 4 CoA (MNXM727276) + (8E)-3,5,7-trioxo-9-phenylnon-8-enoyl-[chalcome synthase] (MNXM743848)
Mass and charge balanced.
Compounds:
- a chalcone synthase (MNXM1089713; metacycM:Chalcone-Synthase), C14H25N3O8PS*2, charge -1, SMILES [*]N[C@@H](COP(=O)([O-])OCC(C)(C)[C@@H](O)C(=O)NCCC(=O)NCCS)C([*])=O
- malonyl-CoA (MNXM1106093; chebi:57384), C24H33N7O19P3S, charge -5, SMILES CC(C)(COP(=O)([O-])OP(=O)([O-])OC[C@H]1O[C@@H](N2C=NC3=C2N=CN=C3N)[C@H](O)[C@@H]1OP(=O)([O-])[O-])[C@@H](O)C(=O)NCCC(=O)NCCSC(=O)CC(=O)[O-]
- (E)-cinnamoyl-CoA (MNXM1372622; chebi:57252), C30H38N7O17P3S, charge -4, SMILES CC(C)(COP(=O)([O-])OP(=O)([O-])OC[C@H]1O[C@@H](N2C=NC3=C2N=CN=C3N)[C@H](O)[C@@H]1OP(=O)([O-])[O-])[C@@H](O)C(=O)NCCC(=O)NCCSC(=O)/C=C/C1=CC=CC=C1
- H(+) (MNXM1; mnx:PROTON), H, charge 1, SMILES [H+]
- CO2 (MNXM13; chebi:16526), CO2, charge 0, SMILES O=C=O
- CoA (MNXM727276; chebi:57287), C21H32N7O16P3S, charge -4, SMILES CC(C)(COP(=O)([O-])OP(=O)([O-])OC[C@H]1O[C@@H](N2C=NC3=C2N=CN=C3N)[C@H](O)[C@@H]1OP(=O)([O-])[O-])[C@@H](O)C(=O)NCCC(=O)NCCS
- (8E)-3,5,7-trioxo-9-phenylnon-8-enoyl-[chalcome synthase] (MNXM743848; metacycM:Chalcone-Synthase-Tetraketide), C29H37N3O12PS*2, charge -1, SMILES [*]N[C@@H](COP(=O)([O-])OCC(C)(C)[C@@H](O)C(=O)NCCC(=O)NCCSC(=O)CC(=O)CC(=O)CC(=O)/C=C/C1=CC=CC=C1)C([*])=O

The same reaction in each source database:
- MetaCyc RXN-20996: (E)-cinnamoyl-CoA + a chalcone synthase + 3 malonyl-CoA + 3 H+ => (8E)-3,5,7-trioxo-9-phenylnon-8-enoyl-[chalcome synthase] + 4 coenzyme A + 3 CO2
